Poorly characterized/ putative enzymes

Organism: Bacillus subtilis 168
Source: SubtiWiki functional category

Genes and their functions:
- adhB (BSU_26970): unknown
- aldX (BSU_39860): unknown
- aldY (BSU_38830): stress resistance
- amhX (BSU_03010): unknown
- araL (BSU_28770): detoxification of accidental accumulation of phosphorylated metabolites
- araM (BSU_28760): biosynthesis of phosphoglycerolipids
- cdoA (BSU_31140): unknown
- citA (BSU_09440): unknown
- dhaS (BSU_19310): unknown
- dsdA (BSU_23770): unknown
- fdhD (BSU_36710): sulphur transfer to formate dehydrogenases forC1-forE1 and forC2-forE2
- forC1 (BSU_12160): unknown
- forC2 (BSU_27220): unknown
- forE1 (BSU_12170): survival of stress conditions
- forE2 (BSU_27230): unknown
- glcD (BSU_28680): unknown
- glcF (BSU_28690): unknown
- kamA (BSU_19690): unknown
- mltG (BSU_27370): determination of peptidoglycan chain length
- phoC (BSU_36290): detoxification of sugar phosphates
- phoH (BSU_25340): unkown
- rsmH (BSU_15140): fine-tuning of the ribosomal decoding center
- sndC (BSU_10070): unknown
- swsB (BSU_16700): required for spore cortex degradation during germination
- uppP (BSU_31150): synthesis of undecaprenyl phosphate as precursor for lipid II
- xpaC (BSU_00250): unknown
- yaaI (BSU_00170): survival of ethanol stress
- yaaO (BSU_00270): control of efp modification
- ybaC (BSU_01140): unknown
- ybcF (BSU_01860): unknown
- ycbU (BSU_02660): unknown
- ycdF (BSU_02830): survival of ethanol stress and low temperatures
- ycdG (BSU_02840): unknown
- yceB (BSU_02880): unknown
- ycgJ (BSU_03160): unknown
- ycgS (BSU_03260): unknown
- yclE (BSU_03660): unknown
- ycsN (BSU_04150): unknown
- ydaB (BSU_04170): unknown
- ydaD (BSU_04190): unknown
- ydaF (BSU_04210): unknown
- ydaM (BSU_04300): synthesis of extracellular polysaccharide
- ydaP (BSU_04340): utilization of pyruvate
- ydbM (BSU_04520): sulphur metabolism
- yddN (BSU_05040): unknown
- yddR (BSU_05080): unknown
- ydgI (BSU_05660): unknown
- ydjP (BSU_06280): unknown
- ydzF (BSU_05270): unknown
- yerA (BSU_06560): utilization of N6-methyladenosine
- yerD (BSU_06590): protection against paraquat stress
- yfhM (BSU_08590): survival of ethanol stress
- yfjR (BSU_07990): unknown
- yfkA (BSU_07955): control of efp modification
- yflL (BSU_07640): unknown
- yfmJ (BSU_07450): unknown
- yfmT (BSU_07350): unknown
- yfnB (BSU_07330): unknown
- yfnG (BSU_07280): unknown
- yfnH (BSU_07270): unknown
- ygaK (BSU_08800): unknown
- yhaR (BSU_09880): unknown
- yhcB (BSU_09020): unknown
- yhcW (BSU_09240): unknown
- yhdF (BSU_09450): unknown
- yhdR (BSU_09570): unknown
- yheN: unknown
- yhfE (BSU_10200): unknown
- yhfI (BSU_10240): unknown
- yhfO (BSU_10310): unknown
- yhfP (BSU_10320): unknown
- yhfS (BSU_10350): unknown
- yhfT (BSU_10360): unknown
- yhjG (BSU_10500): unknown
- yhxA (BSU_09260): unknown
- yhxC (BSU_10400): unknown
- yhxD (BSU_10430): survival of salt and ethanol stresses
- yisY (BSU_10900): protection of the spore
- yitF (BSU_10970): unknown
- yitI (BSU_11000): unknown
- yitY (BSU_11170): unknown
- yjcG (BSU_11850): nucleotide metabolism
- yjdA (BSU_11980): unknown
- yjjA (BSU_12230): unknown
- yjlA (BSU_12260): unknown
- ykcB (BSU_12880): unknown
- ykcC (BSU_12890): glycosylation of teichoic acids
- ykhA (BSU_13030): unknown
- ykkB (BSU_13080): unknown
- ykoT (BSU_13390): unknown
- ykqA (BSU_14500): unknown
- ykrA (BSU_14550): unknown
- yktD (BSU_14690): unknown
- ykuE (BSU_14050): unknown
- ykvO (BSU_13770): unknown
- ykvQ (BSU_13790): unknown
- ykwC (BSU_13960): unknown
- ylaK (BSU_14810): unknown
- ylbB (BSU_14950): unknown
- ylbK (BSU_15040): unknown
- ylmE (BSU_15380): control of the CoA pool
- ymfH (BSU_16860): unknown
- ynaI (BSU_17560): unknown
- ynbB (BSU_17440): modification of efp
- yncB (BSU_17620): unknown
- yncD (BSU_17640): protection of the spore
- yneP (BSU_18040): unknown
- yoaA (BSU_18530): unknown
- yoaC (BSU_18550): unknown
- yoaI (BSU_18620): unknown
- yobN (BSU_19020): unknown
- yodA (BSU_19530): unknown
- yodP (BSU_19700): unknown
- yodQ (BSU_19710): unknown
- yodR (BSU_19720): unknown
- yodS (BSU_19730): unknown
- yodT (BSU_19740): unknown
- yokF (BSU_21610): unknown
- yosM (BSU_20070): unknown
- yosP (BSU_20040): unknown
- yotC (BSU_19930): unknown
- yotD (BSU_19920): unknown
- yotF (BSU_19900): unknown
- yotH (BSU_19880): unknown
- yoxD (BSU_18500): unknown
- ypjD (BSU_22500): unknown
- yqeC (BSU_25730): unknown
- yqgN (BSU_24890): detoxification of 5-formyl-THF
- yqhS (BSU_24470): unknown
- yqjD (BSU_23920): lipid metabolism
- yqjE (BSU_23910): unknown
- yqjN (BSU_23810): unknown
- yqjQ (BSU_23780): unknown
- yqjY (BSU_23690): unknown
- yqkF (BSU_23620): unknown
- yraM (BSU_26880): unknown
- yrbE (BSU_27770): unknown
- yrdF (BSU_26730): unknown
- yrdN (BSU_26660): unknown
- yrhH (BSU_27180): unknown
- yrpB (BSU_26800): unknown
- yrpG (BSU_26850): unknown
- yrrT (BSU_27280): methionine salvage
- ysdC (BSU_28820): unknown
- ysnA (BSU_28360): purine metabolism
- ysnE (BSU_28330): unknown
- ytbE (BSU_29050): unknown
- ytcA (BSU_30860): unknown
- ytcB (BSU_30870): unknown
- ytcI (BSU_29560): unknown
- ytdA (BSU_30850): unknown
- ytiB (BSU_30690): unknown
- ytkK (BSU_29420): unknown
- ytkP (BSU_29970): unknown
- ytlP (BSU_29960): nucleotide metabolism
- ytoP (BSU_29860): unknown
- ytpA (BSU_30510): lipid degradation
- yueD (BSU_31840): unknown
- yugF (BSU_31420): unknown
- yugK (BSU_31360): unknown
- yuiE (BSU_32050): unknown
- yuiG (BSU_32030): unknown
- yuiH (BSU_32020): unknown
- yurR (BSU_32630): unknown
- yusQ (BSU_32890): unknown
- yusR (BSU_32900): unknown
- yusS (BSU_32910): unknown
- yusZ (BSU_32980): unknown
- yutF (BSU_32290): unknown
- yuxL (BSU_32230): degradation of peptides
- yuxO (BSU_31670): unknown
- yvaG (BSU_33590): unknown
- yvaK (BSU_33620): unknown
- yvaM (BSU_33640): unknown
- yvbT (BSU_33980): unknown
- yvdA (BSU_34670): unknown
- yvdD (BSU_34640): unknown
- yvkC (BSU_35190): unknown
- yvoE (BSU_34970): unknown
- yvoF (BSU_34960): ether lipid synthesis, N-acetylation of lipoproteins
- yvqK (BSU_33150): unknown
- yvrD (BSU_33190): unknown
- yvrE (BSU_33200): survival of salt stress
- ywaD (BSU_38470): unknown
- ywcH (BSU_38100): unknown
- ywdH (BSU_37960): unknown
- ywhB (BSU_37540): unknown
- yxaA (BSU_40040): unknown
- yxaB (BSU_40030): biofilm formation, survival of salt and ethanol stress
- yxbA (BSU_39900): unknown
- yxbG (BSU_39840): unknown
- yxeH (BSU_39550): dephosphorylation of phosphosugars
- yxeQ (BSU_39460): metabolite conversion
- yxiM (BSU_39120): unknown
- yxjF (BSU_38970): 3-hydroxybutyrate utilization
- yxnA (BSU_40000): survival of ethanol stress
- yyaH (BSU_40860): unknown
- yycN (BSU_40290): unknown

Parent categories: Groups of genes
